Synaptically localized mitogen-activated protein kinases: local substrates and regulation
Synaptically localized mitogen-activated protein kinases: local substrates and regulation. Li-Min Mao, et al. Mol Neurobiol. ;53(9):6309-6315. PMC4867144, F2

Stimulation of dopamine D1 receptors (D1R) or BDNF stimulation of TrkB activates ERK in cultured striatal neurons. Active ERK then phosphorylates a serine residue (S1126) on C terminal tails of mGluR5. This forms an ERK-sensitive heterologous signaling pathway to activity-dependently modulate mGluR5 function.

Candidate Homo sapiens genes, from OCR of the figure and alias matching: GRM5, BDNF, BDNF-AS, NTRK2, AVPR2, EPHB2, MAPK1, MAPK3
